SLC22A4 (Homo sapiens): relations recorded in Comparative Toxicogenomics Database
This database curates links between chemicals and genes. Its gene-to-gene pairs are inferred by rule, often only because both genes are linked to the same chemical, so the cited papers may not show a direct effect.

SLC22A4 catalyses a step that precedes the step catalysed by ABCB1 [PMID 8917702, 15112361, 15967469, 16936711, 17483874, 17526808 and 9 more]; ABCB5 [PMID 15899824, 37453608]; ABCC1 [PMID 20350534, 24161697, 37453608]; ABCG2 [PMID 17938326, 27816545, 37453608]; AKR1A1 [PMID 18276838, 37453608]; ATP7A [PMID 17510416, 37453608]; CIAPIN1 [PMID 18389626, 37453608]; KEAP1 [PMID 25841332, 37453608]; POLR1H [PMID 14726695, 37453608]; PPP1R1B [PMID 17470401, 37453608]; RALBP1 [PMID 15386349, 37453608]; RUNX3 [PMID 15756676, 37453608]; SLC22A16 [PMID 15963465, 37453608]; TP53 [PMID 31976328, 37453608].
SLC22A4 changes the state of ABCC1 [PMID 15880572, 37453608]; ALB [PMID 16211657, 17378599, 37453608]; ALOX5 [PMID 7577949, 21256917]; ANAPC2 [PMID 21903591, 37453608]; APP [PMID 21256917, 33007874, 33290254]; AR [PMID 25752796, 37453608]; ATM [PMID 22832221, 37453608]; BAX [PMID 15131059, 37453608]; BID [PMID 15505089, 15571967, 15799720, 15868924, 15870702, 15958570 and 16 more]; BIRC3 [PMID 15899819, 37453608]; BIRC5 [PMID 17124180, 37453608]; BRCA1 [PMID 22832221, 37453608]; CARM1 [PMID 19351845, 37453608]; CASP2 [PMID 14757846, 37453608]; CASP3 [PMID 11779855, 15555623, 15557793, 15703961, 15799720, 15868924 and 90 more]; CASP7 [PMID 16024631, 17653088, 26208482, 37453608]; CASP8 [PMID 12107157, 15703961, 15897917, 15981920, 16024631, 16868541 and 11 more]; CASP9 [PMID 15555623, 15557793, 16024631, 16311509, 16364925, 16687611 and 15 more]; CCAR1 [PMID 21903591, 30769864, 37453608]; CCNA2 [PMID 16537896, 37453608]; CCNB1 [PMID 16537896, 37453608]; CCNE1 [PMID 25124555, 37453608]; CDK1 [PMID 16537896, 37453608]; CDKN1A [PMID 18269916, 19351845, 26025680, 37453608]; CFTR [PMID 17762173, 37453608].
SLC22A4 changes the state of CHEK1 [PMID 17991895, 37453608]; CREBBP [PMID 19351845, 37453608]; CYCS [PMID 15917298, 23300809, 37453608]; DNMT1 [PMID 17065238, 17124180, 17991895, 37453608]; DUT [PMID 19015155, 34252480]; E2F1 [PMID 25124555, 37453608]; EHMT2 [PMID 17124180, 37453608]; EIF2AK2 [PMID 29486283, 37453608]; EIF2S1 [PMID 29486283, 37453608]; ESR1 [PMID 19351845, 25752796, 37453608]; ESR2 [PMID 25752796, 37453608]; F2 [PMID 21865289, 37453608]; FADD [PMID 17970047, 37453608]; FAS [PMID 17970047, 37453608]; FTL [PMID 12644586, 37453608]; FTMT [PMID 12644586, 37453608]; GATA1 [PMID 14623254, 37453608]; GSTP1 [PMID 14623254, 37453608]; H2AX [PMID 30769864, 37453608]; HDAC1 [PMID 17124180, 37453608]; HDAC2 [PMID 25124555, 37453608]; HIF1A [PMID 19714248, 37453608]; HIPK2 [PMID 19714248, 37453608]; HMGB1 [PMID 27807322, 37453608]; JUN [PMID 15880572, 19351845, 37453608].
SLC22A4 changes the state of KCNA1 [PMID 25792741, 27504015]; KCNMA1 [PMID 21413024, 27504015]; KCNMB1 [PMID 21413024, 27504015]; KDM8 [PMID 26025680, 37453608]; LMNA [PMID 18840609, 37453608]; MDM2 [PMID 19351845, 37453608]; MSI1 [PMID 29486283, 37453608]; NCOA2 [PMID 27773686, 37453608]; NFKB1 [PMID 15555623, 37453608]; NOLC1 [PMID 17129415, 37453608]; NR1H4 [PMID 27773686, 37453608]; PARP1 [PMID 10704466, 10766178, 15555623, 15557793, 15585644, 15870702 and 47 more]; PCNA [PMID 16537896, 37453608]; PGR [PMID 25752796, 34252480, 37453608]; PRKCD [PMID 15917298, 19662097, 37453608]; PTK2 [PMID 10697531, 10766178, 11502879, 11779855, 12379319, 12628736 and 105 more]; RB1 [PMID 16537896, 37453608]; RBBP8 [PMID 22832221, 37453608]; RBL2 [PMID 16537896, 37453608]; RELA [PMID 15555623, 15899819, 18269916, 37453608]; RELN [PMID 17065238, 37453608]; RRM2B [PMID 26025680, 37453608]; SLC22A5 [PMID 19539806, 21256917, 33007874]; SP1 [PMID 17124180, 19015155, 19351845, 22293659, 34252480, 37453608]; TF [PMID 37453608].
SLC22A4 changes the state of THBS1 [PMID 16962673, 37453608]; THRA [PMID 25752796, 37453608]; THRB [PMID 25752796, 37453608]; TNF [PMID 14965870, 21256917]; TNFRSF10B [PMID 19714248, 37453608]; TOP2A [PMID 22293659, 37453608]; TP53 [PMID 15141020, 17124180, 18775851, 19015155, 19351845, 22010212 and 4 more]; TP73 [PMID 25124555, 37453608].
SLC22A4 controls production of doxorubicin [PMID 37453608].
SLC22A4 has its expression controlled by PPARA [PMID 19710929]; TGFB1 [PMID 30165855].
SLC22A4 has its state changed by ABCB1 [PMID 25490951, 32946573]; ALAD [PMID 25490951, 25728017]; GCLC [PMID 19515364, 25490951]; GCLM [PMID 18560528, 21925580, 25490951]; GSS [PMID 21967774, 25490951]; GSTA1 [PMID 19515364, 25490951]; GSTM1 [PMID 19515364, 25490951, 25728017]; GSTP1 [PMID 18560528, 19515364, 21967774, 25490951]; GSTT1 [PMID 19515364, 21967774, 25490951]; MT1A [PMID 19515364, 22233731, 25490951]; MT1M [PMID 22233731, 25490951]; MT2A [PMID 22233731, 25490951]; MT4 [PMID 19515364, 25490951]; SELENOP [PMID 21967774, 25490951]; SLC11A2 [PMID 25490951, 25772431]; SLC22A8 [PMID 25490951, 32946573]; SLC3A2 [PMID 25490951, 28786956]; VDR [PMID 25490951, 25728017].
SLC22A4 is affected by 17beta-estradiol [PMID 19484750, 19619570, 30165855, 31614463]; 2,3,7,8-tetrachlorodibenzodioxine [PMID 16267337, 19619570, 19684285, 19933214, 20106945, 23625689 and 1 more]; 5-aza-2'-deoxycytidine [PMID 28597291]; Atropine [PMID 21641380]; CGP 52608 [PMID 28238834]; CH-223191 [PMID 23625689]; L-cysteine [PMID 25490951]; Mercury; N(alpha)-methyl-L-tryptophan [PMID 31054353]; N-acetyl-L-cysteine [PMID 25490951]; Verapamil [PMID 21641380]; aflatoxin B1 [PMID 20106945, 22100608]; all-trans-retinoic acid [PMID 23830798, 33167477]; aristolochic acid A [PMID 33212167]; benzo[a]pyrene [PMID 20106945, 21632981, 22316170, 32234424]; bisphenol A [PMID 31715268]; cadmium atom [PMID 25490951]; carvedilol [PMID 21641380]; cycloheximide [PMID 19684285]; cyclosporin A [PMID 20106945]; diltiazem [PMID 21641380]; dithioerythritol [PMID 25490951]; doxorubicin [PMID 29803840]; ergothioneine [PMID 37453608]; flecainide [PMID 21641380].
SLC22A4 is affected by formaldehyde [PMID 23649840]; ipratropium [PMID 21641380]; leflunomide [PMID 28988120]; lidocaine [PMID 21641380]; metformin [PMID 37453608]; methylmercury chloride; nifedipine [PMID 21641380]; ozone [PMID 35430440]; paracetamol [PMID 26690555, 29067470]; perfluorooctane-1-sulfonic acid [PMID 25812627]; perfluorooctanoic acid [PMID 25812627]; pirinixic acid [PMID 19710929]; propafenone [PMID 21641380]; propranolol [PMID 21641380]; silicon dioxide [PMID 25895662]; sodium dodecyl sulfate [PMID 31734321]; spironolactone [PMID 21641380]; tetrahydropalmatine [PMID 34252480]; thimerosal [PMID 25490951]; troglitazone [PMID 19140230]; valproic acid [PMID 23179753, 29154799]; zidovudine [PMID 24292225]; zoledronic acid [PMID 24714768].
SLC22A4 is in a complex with RORA.